Curated chemical-gene interactions, Comparative Toxicogenomics Database
Organism: Bos taurus

The compound results in increased activity of protein:
- AHR (PMID 32764792)

Interactions in context:
- [the compound results in increased activity of AHR protein] which results in increased activity of ABCG2 protein (PMID 32764792)
- [the compound results in increased activity of AHR protein] which results in increased activity of CYP1A1 protein (PMID 32764792)
- [the compound results in increased activity of AHR protein] which results in increased expression of CYP1A1 mRNA (PMID 32764792)

Compound: diflufenican (MeSH C072847)
